Organism: Staphylococcus aureus (strain COL)

Sub-pathway: D-galactose 6-phosphate and beta-D-glucose from lactose 6-phosphate
Step 1 of 1: 6-phospho-beta-galactosidase, gene lacG (SACOL2180), UniProt Q5HE16, EC 3.2.1.85
  a 6-phospho-beta-D-galactoside + H2O = D-galactose 6-phosphate + an alcohol [RHEA:24568]
  Evidence for the pathway: by sequence model

Pathway: lactose degradation (carbohydrate metabolism) in Staphylococcus aureus (strain COL).
